Pathway: nitrate reduction (denitrification)
Organism: Stutzerimonas stutzeri (Pseudomonas stutzeri)

Class: Nitrogen metabolism

Sub-pathway: dinitrogen from nitrate
Step 3 of 4: Nitric oxide reductase subunit B, gene norB, UniProt P98008, EC 1.7.2.5
  nitrous oxide + 2 Fe(III)-[cytochrome c] + H2O = 2 nitric oxide + 2 Fe(II)-[cytochrome c] + 2 H(+) [RHEA:30211] PMID:2542222
  Location: Cell membrane; Multi-pass membrane protein
  Function: Component of the anaerobic respiratory chain that transforms nitrate to dinitrogen (denitrification). NorB is the catalytic subunit of the enzyme complex. Shows proton pump activity across the membrane in denitrifying bacterial cells. The mononitrogen reduction is probably coupled to electron transport phosphorylation.
Step 4 of 4: Nitrous-oxide reductase, gene nosZ, UniProt P19573, EC 1.7.2.4
  N2 + 2 Fe(III)-[cytochrome c] + H2O = nitrous oxide + 2 Fe(II)-[cytochrome c] + 2 H(+) [RHEA:43108] PMID:3000778
  Cofactors: binuclear copper center (CuA), [4Cu-S] cluster, Ca(2+)
  Location: Periplasm
